Organism: Homo sapiens
Source: DisGeNet, disease

Members (5):
1. APC, MLH1, MSH2, MSH6, PMS2

Category: Turcot syndrome (disorder)